# protease Do-like 2, chloroplastic
KEGG ortholog K25896
Symbol: DEGP2
EC: 3.4.21.-

## Functional classification
- KEGG Orthology (KO) > Brite Hierarchies > Protein families: metabolism > Peptidases and inhibitors
- Peptidases and inhibitors > Serine peptidases > Family S1: chymotrypsin family

## Genes in model organisms
- Arabidopsis thaliana (thale cress): DEG2
- Oryza sativa japonica (Japanese rice): 9270258

## References
- Haussuhl K et al. A chloroplast DegP2 protease performs the primary cleavage of the photodamaged D1 protein in plant photosystem II. EMBO J 20:713-22 (2001) PMID:11179216
